PDR3 regulon (part 6 of 6)
Saccharomyces cerevisiae S288c, YEASTRACT+

Systematic name: YBL005W
Product: drug-responsive transcription factor PDR3
Targets: 6304 genes: 60 with DNA binding evidence, 6301 with expression evidence, 57 with both
Sign: positive means that the factor raises the gene's expression

YLL037W, PRP19, GRC3, IRC19, YLL032C, FRA1, HIF1, YLL020C, DPS1, BPT1, PUF3, YEH1, SFI1, DNM1, YLR001C, THI73, SSL1, NSE1, PAM18, RLP24, GAT3, MEU1, UBR2, AAT2, YLR031W,
RAD5, MLH2, YLR036C, COX12, RIC1, PDC1, FCF2, NRS1, SPT8, BUD28, BMT6, PER33, FYV7, MEF1, BUD20, FMP25, SRL2, EMP70, RAX2, CSF1, ALT1, NYV1, CHA4, MIM2, APC9,
CDC45, REA1, REX3, AHP1, YLR111W, AVL9, SRN2, YPS3, YLR123C, DCN1, DIP2, PDC5, RKM5, NHA1, RRN5, PUT1, SPE4, STM1, PCD1, ASP3-2, YLR161W, YLR162W, MAS1, YLR169W, IDP2,
TFS1, YLR179C, SAM1, SWI6, MMR1, UPS1, NCW2, PWP1, YLR198C, COQ9, SEC13, ATG38, TUB4, COA4, CDC42, BNA5, TOP3, YLR235C, THI7, FAR10, VPS34, CSC1, GPN3, CDD1, SSP120,
HAP1, GSY2, HSP60, RPS28B, NEJ1, BOP2, SEC22, YLR269C, DCS1, CMG1, YCS4, YLR278C, RSO55, PUT7, RPS30A, MEC3, SEC72, GSP1, YHC1, ECM38, HRI1, YLR302C, MET17, STT4, YLR311C,
CDC3, TAD3, VPS65, PEX30, NMA1, CHS5, JIP3, RPS25B, NUP2, VRP1, RPP0, GAS2, YLR345W, KAP95, DIC1, LUG1, BUD8, ILV5, RSC2, YLR358C, VPS38, GRX8, YLR365W, SEC61, SMC6,
VAC14, VPS33, SKI2, BDF1, YLR402W, SFP1, DUS4, BLS1, INA1, CDC73, URA4, DCK1, TUS1, ATG23, IMD3, CNA1, TSR2, ECM30, DIF1, CAR2, RPS1A, SIR3, ECM7, YLR444C, VMA6,
HMG2, LEU3, PDP3, YRF1-5, ERO1, PGA3, TUB3, GTR1, NDI1, YML119W, NGL3, YML116W-A, ATR1, BUL2, ZDS2, YML108W, PML39, SEC65, NUP188, CAC2, ARG81, TAF13, YML096W, RPM2, YML083C,
TDA9, DUS1, TCB3, SMA2, ORC1, TEM1, SUR7, RSE1, RRN11, NDC1, YOX1, PPZ1, UBX2, SPT5, YML009W-B, TRM12, MIX17, AIM34, PLB2, HXT2, SEC59, ERG5, EIS1, YMR031W-A, IMP2,
ARA2, ARG80, ERB1, FAR3, YMR052C-A, STB2, STV1, FET3, SEN15, RIM9, KAR5, SOV1, TVP18, IRC21, RCO1, YMR075C-A, NAM7, YMR090W, NPL6, UTP15, SNO1, SNZ1, SRT1, LAF1, YPK2,
HFD1, EUC1, MED11, ADE17, PKR1, STO1, SAS2, RRB1, YMR141C, FDO1, NDE1, IMP1, YIM1, YMR153C-A, RIM13, MRPS8, DDR48, ECM5, RGM1, RTP1, HSC82, GCV2, SPG5, GYL1, YMR194C-A,
ICY1, YMR196W, VTI1, CLN1, RAD14, YMR206W, HFA1, YMR209C, SCJ1, SKY1, ESC1, FSH2, MRE11, ORA1, MTF1, FUS2, BCH1, YHM2, FAA4, RKR1, GAD1, YMR254C, GFD1, PET111, YMR262W,
PPA2, PRP24, URA10, ZDS1, BUL1, RIT1, NGL2, ABZ2, TDA1, LIP1, DYN3, ADE4, UBP15, GAS1, GLC8, ERR3, YNL337W, SNZ2, THI12, VNX1, ABH1, PFS2, ZIM17, KRI1, MCK1,
RPS19B, TOS6, TRF5, CLA4, MRX6, RFC3, CAF40, SEC21, POP3, CAF120, MET2, TOF1, BNI1, BSC4, YIF1, LTO1, FOL1, SUI1, SLA2, ZWF1, LAP3, YNL235C, CSL4, PDR16, YNL228W,
ATG4, RRG9, YNL208W, RIO2, YNL205C, YNL203C, SPS19, GCR2, WHI3, SLZ1, YNL193W, CHS1, DUG3, YNL190W, SWT21, UBP10, MRPL19, IPI3, NOP13, MDG1, APC1, PSD1, BNI5, RPL42A, YGP1,
CUZ1, RPC31, PGA2, YNL143C, MEP2, AAH1, FPR1, YNL134C, KRE33, NRK1, FAR11, NAF1, NMA111, DCP2, YNL115C, LEU4, POL1, AVT4, MIC27, PHO23, APP1, NST1, TCB2, SAL1, LAT1,
RPL16B, NOP2, YNL057W, POR1, ALG11, SLM2, YNL046W, LAP2, IDH1, NCE103, BCL1, HHT2, KTR5, YNL028W, SAM50, SSN8, YNL018C, PUB1, PBI2, SPO1, PYP1, LST8, CIT1, VPS27, CSE2,
URK1, PHO91, CPR8, ALG12, SSK2, PPG1, HUB1, ABZ1, SOL1, RSM19, DBP6, MVD1, FPK1, BRE5, NOG2, HOL1, BIO5, BIO3, YNR061C, YNR066C, DSE4, BSC5, PDR18, PAU6, AAD15,
YOL159C-A, CSS3, IMA2, YOL153C, GRE2, DCP1, RRP40, ARG8, CDC33, YGK3, MDH2, TRM13, TRM11, HRP1, RPS19A, MCH4, PAP2, ZEO1, INO4, WSC3, IZH4, HMI1, SPO21, DUF1, MHF1,
REX4, BRX1, SDH5, CRT10, GPD2, THI20, AIM39, DDR2, SPE2, LDS2, PSK2, NTG2, NGL1, NOP12, RPP2A, PRE6, YOL037C, YOL035C, SMC5, SIL1, YAP7, LAG2, IFM1, IRC10, YOL014W,
YOL013W-A, RCL1, RPB11, RRP6, DNL4, SGT2, SLG1, TIR2, AUS1, YOR012W, RTS1, YOR015W, ERP4, PET127, DDL1, STI1, CYC2, YOR041C, CUE5, IRC23, TOM6, DBP5, TMC1, YOR053W, NOB1,
RPL3, VPS5, RTS2, DIA2, OST3, YOR097C, RAS1, VAM3, TFC7, CIM1, TRS33, RPO31, YOR121C, IAH1, ADE2, SFL1, LSC1, THI80, YOR146W, MDM32, SPP2, RPB2, ATG40, SLP1, ISN1,
MTR10, PNS1, YRR1, SEY1, YOR169C, YOR170W, YRM1, DCS2, MED4, ALE1, DCI1, RPS30B, FYV12, TUF1, PEX27, TOA1, MCA1, YOR200W, HIS3, RET1, PTP2, NPT1, MGM1, STE4, RUD3,
YOR218C, MCT1, ODC2, RPB8, ISU2, WTM2, WTM1, MKK1, KIN4, RPL33B, IRC13, HES1, OSW1, CDC31, GPN2, PNT1, YOR268C, PAC1, TPO4, MOD5, CAF20, HEM4, RFM1, FSH3, YOR283W,
RDL1, MPD1, YPK9, RPS10A, TIM18, MUM3, MBF1, BUD7, RAX1, BIL1, MCH5, SLY41, NOP58, SFG1, GNT1, FRT1, SNC2, YOR331C, YOR338W, RPA43, RPA190, YOR342C, MEK1, SOG2, MSC6,
GDS1, PIP2, NUD1, ALD4, GDH1, YOR376W, YOR379C, YOR385W, PHR1, YOR389W, HSP33, PAU21, HSP32, ATP15, DIP5, KEL3, BBP1, HFI1, VIK1, ATG41, YPL247C, IQG1, YPL238C, SUI3, RVB2,
VMA11, SSO1, CET1, NEW1, RPL1A, SAR1, BMS1, LEA1, NIP7, RKM1, TYW1, PGC1, ETL1, APL5, POS5, MRN1, YPL182C, TCO89, PPQ1, CBC2, TRE1, SPT14, NIP100, OYE3, DAP1,
MRX4, SET6, SVS1, KIP2, PEP4, RRD2, MKK2, GIP3, YPL136W, ISU1, SPC29, VPS30, DBP1, IDI1, YPL102C, ATG21, PNG1, SEC62, NOG1, SSU1, RPS6A, ELP3, BRO1, SEN54, RPS9A,
RPL21B, YPL073C, HTC1, CWC27, MFM1, PDR12, SUR1, LCL1, MNN9, DIG1, CAM1, VPS16, YPL044C, TRM44, RAD1, CTF19, IRC15, HST2, CIP1, RRP12, TFC8, LSP1, CIT3, YPR003C, AIM45,
REC8, HAA1, RPA135, YPR015C, DSS4, RLF2, EAF3, ATH1, YPR027C, CSR2, ARP7, RPL43A, YPR044C, THP3, SMK1, TFB4, YPR059C, JID1, UBA3, HOS1, SPE3, LTP1, TKL1, YPR074W-A, SUA7,
SRP54, NVJ2, YPR092W, YPR096C, MRPL51, RPL11A, ISR1, RPN7, GLD1, DBF20, ALE2, CLB2, CTR1, YPR126C, ANT1, YPR130C, NAT3, TOM5, YPR136C, RRP9, MEP3, KAR3, NOC4, YPR150W, URN1,
MAY24, PIN3, CUR1, RHO1, JIP5, BSP1, YPR172W, VPS4, DPB2, YPR177C, HDA3, AOS1, SMX3, GDB1, AQY1, YPR196W, SGE1, ARR1, YPR202W, Q0010, Q0032, AI2, AI3, ATP8, COB,
BI2, BI3, OLI1, Q0182, COX3, ECM1, GPB2, PEX22, ACS1, BOL1, CLN3, FUN12, MTW1, GIP4, SNC1, FRT2, DRS2, MAK16, PMT2, FUN26, TPD3, DEP1, CYS3, FUN14, ERP2,
SSA1, TFC3, CDC15, PAU7, DFP1, UIP3, KTD1, YAR030C, YAT1, YAR053W, YAR060C, YAR061W, YAR062W, YAR068W, PHO11, IMD1, YAR075W, PAU9, YBL107W-A, SRO77, YBL100C, YBL096C, MRX3, YBL094C, ROX3,
ALG3, PET112, ATG8, AAR2, YBL073W, PRS4, UBP13, YBL065W, KIP1, YBL062W, YEL1, SHP1, PTH2, TOD6, SAS3, SEC17, PSY4, PRE7, ERD2, APL3, YBL036C, RIB1, YBL028C, RPL19B, PIM1,
POP8, ACH1, FMT1, LAA2, ALK2, UTP20, NTH2, COQ1, GPI18, UGA2, HHT1, YBR012C, YBR013C, POA1, OLA1, ETR1, YPK3, RPL4A, EDS1, CHS2, ATP3, FAT1, GIP1, ZTA1, REB1,
REG2, MRX18, YBR062C, CNM1, YBR064W, HSP26, SLM4, SEC18, UBC4, YBR085C-A, KHA1, TOK1, GWT1, YJL086C, ALY2, NET1, APQ13, SMC3, YJL067W, YJL064W, COA3, LAS21, ZAP1, LOG1, TIM54,
YJL052C-A, CHM7, RTT101, SDH9, GYP6, YJL043W, TAD2, MAD2, VPS53, ECM19, YPR204W, YAR009C, YBR219C, YCL019W, YDR034C-D, YDR034C-C, YDR098C-A, CSH1, YDR261C-C, YDR316W-A, YEL076C, YER137C-A, YER159C-A, YGR038C-A, YGR161C-C,
YHL009W-B, YHL009W-A, YIL171W, YJR027W, YJR026W, YLR157C-B, LYS21, YLR227W-B, YLR256W-A, YLR410W-A, YMR045C, GIP2, YOL103W-B, MIP6, YOR142W-A, YOR192C-A, YRF1-8, YPR137C-A, YBR012W-A, YBL101W-A, AAP1, YBR012W-B, YCL020W, YDR261W-A, YDR261W-B,
YML045W-A, YOR192C-B, YLL047W, YLR154W-A

Microarray analysis - wt vs TF mutant (indirect evidence; Salin 2008, PMID 18627600). Strain BY4742. Condition: YPD. Genes positively regulated (114):
MUD1, SLX1, CTO1, TUP1, YCR087W, OCA4, SOR2, SUB2, TRP1, VPS54, RPC11, YDR109C, SAC6, ENT5, NBP2, CWC15, UME6, MFB1, IVY1, SPC110, RPP2B, YDR491C, GIM4, HEM14, SPT15,
SMC1, PTR3, CNN1, KIP3, VAM7, SPT16, BUD13, NUP49, SEC27, CDC20, TPO2, YGR153W, PHB2, OPI1, RRF1, VMA10, YCK1, YAP1801, TPM2, TMA108, SLM1, RPL34B, CKA1, TMA22, RCN1,
YKR045C, XYL2, LIP2, SMD2, DBP9, CSR1, NAB6, RAD10, COG8, YML057C-A, UNG1, PLB1, YMR084W, GAT2, RPL18B, CNM67, SRV2, OCA1, ZNG1, SPT20, SHR5, NBA1, PFA4, VPS21, VPS17,
RUP1, SYC1, LIP5, DED1, RPB10, MGE1, MET7, HRK1, SNU66, HSH49, MYO2, MIP1, ALA1, ERR2, YAR1, SRP72, HRR25, DDC1, DPC25, SSE1, MSY1, ATP4, ELC1, YPR012W, MSF1,
AXL1, Q0017, AI5_BETA, GEM1, FLO1, YAR064W, CMC2, YBL044W, ECM8, TAR1, YML045W, YNL054W-A, YDR210W-B, YFL002W-B

Microarray analysis - wt vs TF mutant (indirect evidence; Salin 2008, PMID 18627600). Strain BY4742. Condition: YPD+1mM selenite 40 min. Genes positively regulated (143):
MUD1, IRA1, SSE2, TUP1, YCR087W, RPL41B, VPS54, RPC11, VMS1, YDR109C, SAC6, ENT5, CPR1, CWC15, ADK1, IVY1, PIB1, SPC110, YDR426C, YDR491C, SPS2, GIM4, HEM14, YER084W, SWI4,
FTR1, RPH1, SMC1, VAM7, SPT16, SEC27, SOH1, ARC1, DBP3, TPO2, YGR153W, KEL2, RPL8A, RRF1, VMA10, SET1, YCK1, DSE2, YAP1801, TMA108, FLX1, FKH1, GVP36, YKE4, ELO1,
CPS1, QCR8, MTC1, RPE1, MPS3, CYR1, HOM6, EMC3, RCN1, SDH3, SHE2, FBA1, VPS24, GCN3, DID2, YKR045C, DAD2, MRPL20, ATG10, YLR041W, ARP6, YPS1, YLR125W, RPL37A, PIG1,
DBP9, NKP2, YLR326W, RPS22B, MDM30, CSR1, PHO84, NAB6, CUE4, IMD4, USA1, UNG1, PLB1, SPO20, PEX9, BUB2, YMR084W, YMR086C-A, GAT2, DFG5, SCS7, ATM1, DDI2, STB1, RPL18B,
MID1, SRV2, SWM2, ZNG1, YNR042W, SHR5, NBA1, PFA4, SHE4, VPS21, ECM3, SMP3, SYC1, LIP5, DED1, RPB10, RFC1, MCP1, MET7, SNU66, MYO2, MIP1, PRT1, ERR2, YPL251W,
DDC1, RDS2, DPC25, ATP4, YPL062W, ELC1, SRO7, IRC16, Q0017, EFB1, SWD1, MST28, FLO1, YBL044W, ECM15, UBP14, JEM1, DLS1

Microarray analysis - wt vs TF mutant (indirect evidence; Salin 2008, PMID 18627600). Strain BY4742. Condition: YPD+1mM selenite 60 min. Genes negatively regulated (128):
MUD1, RIB7, CTO1, YCR087W, OCA4, MPH2, SOR2, DTD1, TRP1, RPC11, VMS1, NBP2, MFB1, YDR269C, YDR426C, YDR491C, SDD1, GIM4, FTR1, SPT15, AAD6, ZNF1, CNN1, BUD13, NUP49,
SKI6, YPP1, PET54, YGR259C, OPI1, VMA10, FYV4, TPM2, SLM1, YIL089W, RPL34B, DFG10, CKA1, YKE4, STS1, ILM1, YKL202W, SHE2, VPS24, OSH6, DID2, YKR045C, MRPL20, YLR112W, YLR125W,
YLR159W, BUR2, LIP2, ERF2, SMD2, CDA1, NKP2, EST2, NAB6, GIM5, YML057C-A, SPC2, PRP39, UNG1, MRPL39, SPO20, PEX9, MRPL3, YET2, YMR084W, YMR086C-A, MGR3, ADD37, DFG5, DDI2,
CNM67, OCA1, MKT1, SWM2, BUD17, ZNG1, MRX15, BIO4, FRE7, MED7, THP1, BUB3, VPS21, VPS17, SYC1, DED1, RPB10, SAS5, MGE1, MET7, GCD1, MIP1, ALA1, ERR2, YAR1,
SRP72, IPL1, PRM3, REV3, RDS2, DPC25, MSY1, ELC1, MSF1, ASA1, MRI1, BET2, Q0017, GEM1, YAL037W, MST28, YAR047C, CMC2, YBL044W, PDR3, ECM8, PSF2, DLS1, NUP82, BNA3,
YNL054W-A, YDR210W-B, YFL002W-B

Microarray analysis - wt vs TF mutant (indirect evidence; Salin 2008, PMID 18627600). Strain BY4742. Condition: YPD+1mM selenite 80 min. Genes negatively regulated (157):
MUD1, RIB7, SSE2, YBR209W, SLX1, CTO1, YCR087W, OCA4, SOR2, TIM22, TRP1, YDR109C, NBP2, CWC15, UME6, MFB1, ADK1, IVY1, CHL4, YDR269C, YDR426C, YHP1, YDR491C, SPS2, FIT1,
HHY1, SDD1, GIM4, YND1, FTR1, SPT15, THI5, AAD6, PTR3, CNN1, HFM1, KIP3, BUD13, NUP49, CDC20, SLD3, EFM5, SKI6, YPP1, PET54, PHB2, YGR259C, OPI1, VMA10, FYV4,
SET1, YCK1, TPM2, YIL089W, NOT3, CKA1, YKE4, STS1, TMA22, YJR037W, BNA2, JHD2, YJR162C, RCN1, VPS24, OSH6, DID2, MRPL20, ATG10, XYL2, ARP6, YLR112W, YPS1, YLR125W, YLR159W,
BUR2, YLR236C, LIP2, ERF2, SMD2, UBC12, CDA1, NKP2, EST2, NAB6, RAD10, GIM5, YML057C-A, SPC2, AIM32, PRP39, UNG1, MRPL39, SPO20, PEX9, MRPL3, MSN2, YET2, YMR046W-A, YMR084W,
MGR3, ERG12, DDI2, STB1, CNM67, PET8, SWM2, BUD17, ARC35, YNR042W, FRE7, SPT20, MED7, THP1, VPS21, VPS17, SYC1, DED1, RPB10, SAS5, MGE1, HNT3, GCD1, YOR263C, HRK1,
YAR1, SRP72, IPL1, PRM3, REV3, DPC25, SSE1, MSY1, ATP4, ELC1, YPR002C-A, YPR012W, SRO7, IRC16, MSF1, ASA1, MRI1, THI22, BET2, GEM1, SWD1, MST28, YAR047C, CMC2, YBL044W,
PDR3, MUM2, ECM8, PSF2, YML045W, YDR210W-B, YFL002W-B

Microarray analysis - wt vs TF mutant (indirect evidence; Salin 2008, PMID 18627600). Strain BY4742. Condition: YPD+1mM selenite 60 min. Genes positively regulated (136):
IRA1, SSE2, YBR209W, RIM1, TUP1, OST4, TIM22, RPL41B, SUB2, YDR109C, SAC6, ENT5, CPR1, CWC15, ADK1, CHL4, EXG2, PIB1, SPC110, RPP2B, STE14, YHP1, HEM14, YER084W, SWI4,
TMN3, RPH1, SMC1, PTR3, HFM1, KIP3, SPT16, SUA5, SEC27, SOH1, SLD3, ARC1, GUP1, DBP3, EFM5, TPO2, YGR153W, KEL2, RPL8A, LAG1, YHR022C, RRF1, NSG1, YCK1, DSE2,
YAP1801, TMA108, FLX1, FKH1, GVP36, NOT3, RBH1, MTC1, MRPL49, MPS3, CYR1, TMA22, TDA4, JHD2, HOM6, YJR162C, SAC1, EMC3, RCN1, SDH3, FBA1, TOA2, ELM1, RSC4, GCN3,
RHO4, YLR041W, ARP6, RPL37A, PIG1, DBP9, COQ11, RPS22B, MDM30, CSR1, RPL6B, FMP27, PHO84, CUE4, CFF1, IMD4, OST6, PLB1, MSN2, BUB2, GAT2, DNF3, RSN1, STB1, MID1,
NRM1, ARC35, YNR042W, SPT20, SHR5, YPQ1, NBA1, PFA4, SHE4, ECM3, RUP1, GET4, LIP5, RFC1, MCP1, YOR263C, VPH1, SNU66, HSH49, PRT1, YPL251W, HRR25, SSE1, BTS1, YPL062W,
SRO7, RPC40, AXL1, EFB1, RPL32, SHE1, MCM2, ECM15, UBP14, TRM7, JEM1

Microarray analysis - wt vs TF mutant (indirect evidence; Salin 2008, PMID 18627600). Strain BY4742. Condition: YPD+1mM selenite 80 min. Genes positively regulated (172):
IRA1, RIM1, TUP1, OST4, DTD1, RPL41B, SUB2, COX9, NAT1, PRM7, VPS54, RPC11, VMS1, FMP16, INO2, SAC6, ENT5, CPR1, EXG2, DON1, PIB1, YFT2, SPC110, RPP2B, STE14,
HEM14, YER084W, SWI4, TMN3, RPH1, ZNF1, SMC1, VAM7, SPT16, SUA5, SEC27, SOH1, GUP1, DBP3, TPO2, YGR153W, CHO2, KEL2, RPL8A, LAG1, YHR022C, RRF1, NSG1, DSE2, YAP1801,
TMA108, FLX1, FKH1, SLM1, RPL34B, DFG10, GVP36, ELO1, RBH1, CPS1, QCR8, MTC1, RPE1, MRPL49, MPS3, CYR1, TDA4, ILM1, HOM6, SAC1, EMC3, YKL202W, SDH3, SHE2, FBA1,
TOA2, ELM1, RSC4, GCN3, YKR045C, RHO4, DAD2, YLR041W, RPL37A, PIG1, DBP9, COQ11, YLR326W, RPS22B, MDM30, CSR1, SEI1, RPL6B, FMP27, PHO84, CUE4, CFF1, COG8, IMD4, USA1,
OST6, PLB1, BUB2, YMR086C-A, GAT2, DNF3, ALD3, ADD37, DFG5, SAP30, RSN1, SCS7, ATM1, RPL18B, MID1, INN1, SRV2, MET4, OCA1, YPT53, MKT1, NRM1, ZNG1, MRX15, BIO4,
SHR5, YPQ1, NBA1, PFA4, BUB3, SHE4, ECM3, RUP1, SMP3, GET4, LIP5, RFC1, MCP1, MET7, VPH1, SNU66, HSH49, MYO2, MIP1, ALA1, PRT1, ERR2, YPL251W, HRR25, DDC1,
RDS2, BTS1, YPL035C, RPC40, AXL1, Q0017, AI5_BETA, YAL037W, EFB1, FLO1, RPL32, SHE1, MCM2, ECM15, UBP14, TRM7, JEM1, DLS1, NUP82, BNA3, TAR1, YNL054W-A

Microarray analysis - wt vs TF mutant (indirect evidence; Salin 2008, PMID 18627600). Strain BY4742. Condition: YPD. Genes negatively regulated (112):
RIB7, RIM1, OST4, YDR029W, CPR1, CHL4, EXG2, YDR269C, DON1, PIB1, YFT2, STE14, YDR426C, SWI4, TMN3, FTR1, RPH1, THI5, SUA5, SLD3, EFM5, CHO2, YPP1, PET54, RPL8A,
LAG1, YHR022C, FYV4, NSG1, DSE2, FLX1, FKH1, YIL089W, DFG10, YKE4, STS1, MRPL49, MPS3, CYR1, ILM1, SAC1, EMC3, SDH3, TOA2, ELM1, OSH6, RHO4, MRPL20, ARP6, YPS1,
YLR125W, RPL37A, ERF2, COQ11, NKP2, EST2, RPS22B, MDM30, SEI1, RPL6B, FMP27, CUE4, CFF1, IMD4, AIM32, PRP39, USA1, OST6, MRPL3, MSN2, BUB2, MGR3, SCS7, MID1, RIA1,
MKT1, SWM2, NRM1, ARC35, MRX15, BIO4, MED7, YPQ1, BUB3, SHE4, ECM3, SMP3, GET4, SAS5, RFC1, HNT3, GCD1, YOR263C, VPH1, PRT1, PRM3, REV3, YPL035C, SRO7, ASA1,
RPC40, MRI1, THI22, BET2, EFB1, SWD1, RPL32, ECM15, MUM2, UBP14, TRM7, JEM1

Microarray analysis - wt vs TF mutant (indirect evidence; Salin 2008, PMID 18627600). Strain BY4742. Condition: YPD+1mM selenite 40 min. Genes negatively regulated (170):
RIB7, SLX1, CTO1, RIM1, OCA4, SOR2, OST4, DTD1, TIM22, SUB2, COX9, NAT1, PRM7, TRP1, NBP2, UME6, MFB1, CHL4, EXG2, YDR269C, DON1, YFT2, RPP2B, STE14, YHP1,
FIT1, HHY1, SDD1, YEL010W, YND1, TMN3, SPT15, THI5, AAD6, ZNF1, PTR3, CNN1, HFM1, KIP3, BUD13, NUP49, SUA5, CDC20, SLD3, GUP1, EFM5, CHO2, SKI6, YPP1, PET54,
PHB2, YGR259C, OPI1, LAG1, FYV4, NSG1, TPM2, SLM1, YIL089W, RPL34B, DFG10, NOT3, CKA1, STS1, RBH1, MRPL49, TMA22, TDA4, ILM1, YJR162C, SAC1, YKL202W, TOA2, ELM1, OSH6,
RSC4, RHO4, YLR112W, YLR159W, BUR2, LIP2, ERF2, SMD2, COQ11, UBC12, EST2, SEI1, RPL6B, FMP27, RAD10, GIM5, CFF1, COG8, YML057C-A, SPC2, AIM32, PRP39, OST6, MRPL39, MRPL3,
MSN2, YET2, YMR046W-A, MGR3, DNF3, ADD37, RSN1, CNM67, MET4, OCA1, MKT1, YNL033W, NRM1, BUD17, ARC35, MRX15, BIO4, FRE7, SPT20, MED7, YPQ1, THP1, BUB3, VPS17, RUP1,
GET4, SAS5, MGE1, HNT3, GCD1, YOR263C, HRK1, VPH1, HSH49, ALA1, YAR1, SRP72, IPL1, HRR25, PRM3, SSE1, MSY1, BTS1, YPR002C-A, MSF1, ASA1, RPC40, MRI1, AXL1, BET2,
GEM1, YAL037W, YAR047C, RPL32, CMC2, SHE1, MCM2, PDR3, MUM2, TRM7, ECM8, TRL1, PSF2, NUP82, BNA3, TAR1, YML045W, YNL054W-A, YDR210W-B, YFL002W-B

Microarray analysis - WT vs TF Deletion (indirect evidence; Reimand 2010, PMID 20385592). Strain BY4741; S288C; R1158. Condition: Standard YPD conditions Dataset ewxtracted from The Longhorn Array Database (LAD). Transcription factor gene deletion. Genes negatively regulated (81):
PHO5, RXT2, ALG1, HMLALPHA1, AGP1, CSM1, AHK1, YDR048C, YDR095C, FOB1, YDR112W, ECM18, SEC7, AKR1, ATP5, ERD1, VPS52, GNP1, SIT1, YEL010W, VTC1, YER187W, AAD16, YGL262W, ZRT1,
YGL239C, YGL188C, ATG1, SCS3, MPS2, YGL074C, CWH41, YGR069W, SLX9, VMA21, YGR139W, PET54, YGR291C, YGR293C, AHT1, ANS1, SPL2, YIL163C, MLP2, FKH1, SGA1, FYV10, YIL054W, MPH1, SSY5,
YJR038C, MIR1, AIM25, LIH1, YJR157W, YKL202W, PRP16, FRE6, ENT4, RIX7, IRC19, PAU17, TIS11, YLR297W, SPO77, NDE1, URA10, ESBP6, MIC27, ATO2, HXT17, LEE1, CTF19, DSF2, GAL7,
REB1, YBR051W, SEC18, YCL022C, YFL013W-A, YKR035C

Microarray analysis - WT vs TF Deletion (indirect evidence; Reimand 2010, PMID 20385592). Strain BY4741; S288C; R1158. Condition: Standard YPD conditions Dataset ewxtracted from The Longhorn Array Database (LAD). Transcription factor gene deletion. Genes positively regulated (137):
IML3, MRPS9, GPX2, HIS7, PEX34, RVS161, YCR018C-A, GET3, NAT1, YDR034C-A, GRX3, BMH2, FIN1, UME6, YDR209C, MRPL7, CFT1, YDR340W, MRP1, VMA8, RAD23, MET6, PUP3, UBC6, YER138W-A,
YFL068W, CAF16, WWM1, RPN11, YFR006W, ERJ5, ARO2, TAF6, RPT6, YGL039W, LEU1, YGR122C-A, PRE9, SKI6, PHB2, FOL2, IMA1, PAN5, PCL5, YCK1, YHR145C, OYE2, UBP7, YIL060W, ASF1,
POL31, KCH1, BAT2, AAD10, SAC1, OAC1, CAP1, MET14, PAU23, GAA1, ALT1, XDJ1, ICT1, YLR101C, MAS1, NMT1, MMS22, YLR334C, GAS2, YLR345W, DIC1, YLR349W, PAU4, ERO1, MDM1,
GLO1, YPT7, FMS1, ABF2, ADH3, ASI1, ERG29, YMR141C, YMR158C-A, DDR48, YMR173W-A, CIK1, ERG8, HOR7, YMR321C, ADE12, DUG3, OCA1, YDJ1, COG5, YNR065C, YOL150C, SPT20, CDC33, WSC3,
NDJ1, SIL1, TIR2, RTS1, CKB2, WHI2, DBP5, CDC21, UFE1, NPT1, WTM1, TRE2, GNT1, SNX3, ATF1, CLN2, MIY2, SVS1, IDI1, GLR1, TIM50, KTR6, SWI1, YPR002C-A, AIM2,
KIN3, PRM9, YBL107W-A, AST1, PIN4, LDB7, SLM4, PEP8, YDR365W-B, YLR035C-A, YOL103W-B, YLR410W-B

RNA-seq - wt vs TF mutant (indirect evidence; Weidberg 2018, PMID 29650645). Strain W303. Condition: W303 (pdr3DELTA + PSD1 overIndirect); YPR; early-log phase; 1% galactose (induction). Genes negatively regulated (472):
FES1, VID24, CBP6, TPS1, RTC2, ARA1, SSE2, YPC1, SDS24, VVS1, MIC12, MRPL27, YBR284W, MAL32, PAU24, SPS22, GLK1, ATG22, GRX1, MXR2, HBN1, PGK1, HSP30, IMG1, FUB1,
YCR102C, GUD1, HBT1, PRR2, RTN2, YDL186W, MRX19, UGX2, SFA1, STF1, YDL124W, TMA17, MSS2, NDE2, YDL057W, DIA3, GPM2, RPN4, MLG1, GCV1, ATG31, MIX14, PST2, CPP3, UBC5,
FMP16, PET100, MRX14, CPR1, HSP42, AHA1, SPR28, CRF1, YDR248C, HSP78, PMP3, YDR278C, MHR1, PIB1, HXT7, HXT6, SEM1, PHO92, COI1, TSA2, MRPL28, MZM1, RSM28, SDH7, GRX2,
EMI2, YDR521W, API2, HSP31, DSF1, PAU2, YEF1, CYC7, UBC8, FMP52, TIR1, BUD25, EDC2, MXR1, ERG28, ACA1, PET117, GPP2, RGI1, YER079W, YER084W, LDM1, AIM11, SSA4, AVT6,
YER121W, YER135C, MAG1, DMC1, YER181C, YFL065C, COS4, THI5, AQY3, OTU1, LAM5, PAU5, MDJ1, HSP12, YFL012W, HXT10, YFR012W-A, IGD1, YFR054C, YGL258W-A, MTC3, POX1, AMS1, GPG1, TOS8,
OLE1, PNC1, JAC1, STF2, UGA1, DPC29, ACB1, UFD1, MCO32, SPR3, MRPL25, PHB1, BTN2, CBP4, TIM13, TDH3, TRX2, AMA1, PHB2, NAS6, SPG1, SOL4, YGR273C, MAL12, YHL049C,
ARN2, PAU13, PXP3, YHL042W, YHL041W, YHL037C, AIM17, PUT2, RRF1, CUP1-1, YHR054C, CUP1-2, RTC3, HXT4, HXT5, GRE3, COX23, YHR125W, YHR138C, REC104, PEX18, FMO1, YHR180W, CRG1, YHR210C,
IMA3, POT1, COA1, OM45, SDP1, PFK26, YIL102C, FMC1, RGI2, YIL014C-A, TIR3, INA22, IRC24, HYR1, IMA4, HXT9, MBB1, ATG36, ASG7, TPK1, FMP33, ROQ1, NCA3, MRPL49, COX16,
PRE3, LSM8, PET191, SSC1, TAH11, ANB1, DMO1, IBA57, TIM8, DAN1, THI11, SOR1, YKL225W, MCH2, MIA40, MRP49, PIR3, GPM1, MRP8, MRPL31, CMC1, YKL106C-A, CYT2, HOT13, YET1,
MDM35, GPX1, MRP17, YKR018C, PLN1, FMP46, GLG1, GPT2, YKR075C, ECM4, PAU18, GTT2, RNP1, UBI4, HSP104, PAU17, SSA2, COX17, TEN1, GAT3, ERG3, SHM2, XDJ1, YLR108C, AHP1,
GID11, SHH4, IDP2, TFS1, QRI5, CPR6, COA4, SYM1, NDL1, GSY2, HSP60, DCS1, RSO55, YLR297W, TMA10, ATG33, GMC2, YLR460C, YML131W, COX14, MSC1, COQ5, TSL1, PRE8, HUG1,
CAT2, RCF1, GLO1, YET2, SRT1, PGM2, SPG4, HFD1, ADE17, YMR141C, AIM36, YMR158C-A, PAI3, SIP18, YMR181C, GCV2, YMR196W, YMR206W, MRPL44, GAD1, URA10, MRPL33, TDA1, YMR315W, ERR3,
THI12, HXT14, ATP11, HCH1, GOR1, BSC4, YNL208W, SPS19, YNL194C, PSD1, CUZ1, YNL134C, YNL115C, YPT53, APJ1, SPO1, IDP3, SIS1, LST8, ATG3, YNR014W, SOL1, EGO4, MRPS12, RSM19,
PAU6, YOL162W, PAU20, IMA2, HPF1, PEX11, YOL131W, IZH4, PHM7, ATG34, DDR2, OPI10, IZH2, SGT2, TIR2, HSP10, STI1, YOR029W, CRS5, TMC1, ADE2, MRPL23, DCS2, MPC54, GSP2,
YOR186W, AIM41, OSW1, YOR268C, RDL1, YOR289W, MBF1, YOR338W, HAP5, FIT3, FDH1, HSP33, ERR1, PAU21, PAU22, ERR2, HSP32, YPL278C, YPL277C, HSP82, OXR1, MF(ALPHA)1, UIP4, RTC6, OYE3,
DAP1, PEP4, PXA1, RNY1, DBP1, SSE1, LEE1, PMA2, ECM23, MRPS16, REC8, YPR015C, ATH1, MSF1, TMH18, SUE1, CUR1, GPH1, GDB1, AQY1, HPA2, ARR2, HED1, BDH1, ACS1,
GCV3, CYC3, SNC1, FRT2, SSA1, ADE1, PAU7, MIX23, SCS22, ATG8, SSA3, PRX1, ECM15, SCO2, ETR1, YBR032W, SCO1, ZTA1, FMP23, YBR053C, YBR062C, TIP1, HSP26, YBR085C-A, PRY1,
MPM1, COA3, YJL052C-A, SDH9, LOH1, IRC18, YBR219C, YCL012C, YCR095W-A, YCR108C, YDR003W-A, YDR246W-A, YER053C-A, MIN10, YGL006W-A, YGL188C-A, YHL048C-A, YIL046W-A, YIR018C-A, LSO1, YKL096C-B, YLL006W-A, RRT15, YLR361C-A, YLR406C-A,
YMR175W-A, YMR247W-A, YNL277W-A, YNL042W-B, YOL164W-A, YOL038C-A, MCO10, YOR032W-A, YOR293C-A, YPL119C-A, YBL008W-A, YGR174W-A, YLR412C-A, YOR034C-A, YPR159C-A, FMP49, YCL048W-A, YDL022C-A, CMI8, YEL009C-A, YIL105W-A, DPC7

RNA-seq analysis - WT vs TF Deletion (indirect evidence; Weidberg 2018, PMID 29650645). Strain W303. Condition: Grown in rich medium supplemented with 2% each of glycerol and lactate (YPAGL). For the analysis: Cells grown in glycerol + lactate at 30 °C in 100 ml YPAGL starting from OD600 = 0.01 after subculture in YPAGL; harvest at OD 600 = 0.5. Transcription factor gene deletion. Genes positively regulated (141):
TKL2, KTA1, ADY2, TVS1, SOL2, TRX3, FMP45, YDL218W, VCX1, SNQ2, PST1, IPT1, SNF11, MGP12, PDR15, SPG3, PHM8, HVG1, SPI1, YER152C, FMP10, PUG1, LPD1, MIG2, YGL159W,
ARI1, YGR035C, NQM1, FMP48, CTT1, YGR127W, THI4, RTS3, YGR201C, ENO1, GND2, YOR1, DFP4, YSC84, YHI9, HXT1, TRR2, YHR140W, ENO2, ERG9, POR2, XBP1, SGA1, AIM19, FIS1,
YIL059C, VHR1, DAL4, GTT1, YIR042C, YJL163C, YJR096W, YJR149W, COS9, NNR2, SDH3, YKL107W, YKL091C, OSI1, YKL070W, FBA1, TOA2, SFK1, RAM2, LAC1, YKR005C, CCP1, YLL056C, ISA1, POM33,
XYL2, ICT1, CCC1, CIS1, PGA3, CUE4, YML083C, DAK1, VPS71, AAC1, YMR057C, YMR090W, LAF1, YMR114C, SHH3, LDO16, ICY1, YHM2, FAA4, SCS7, ADH2, BXI1, PDR16, NNR1, YNL195C,
YGP1, YNL018C, ARE2, GRE2, SHR5, COQ3, ADH1, SDH5, RRT8, RSB1, YOR062C, CAT5, BAG7, ATG40, PDR5, MCP1, HUT1, VMA11, GRE1, RRD2, YPL088W, YDC1, LCL1, DIG1, RMI1,
GLD1, YPR127W, BDH2, FUN14, RTG3, SFT2, MOH1, RRT1, LDB7, PDR3, UGA2, YRO2, IML2, TAD2, ECM19, GIP2

RNA-seq analysis - WT vs TF Deletion (indirect evidence; Weidberg 2018, PMID 29650645). Strain W303. Condition: Grown overnight in YPD at 30°C to saturation, then diluted in fresh YPD  and grown until they reached logarithmic phase, with Psd1 overexpression for 4h. Transcription factor gene deletion. Genes positively regulated (141):
TKL2, KTA1, ADY2, TVS1, SOL2, TRX3, FMP45, YDL218W, VCX1, SNQ2, PST1, IPT1, SNF11, MGP12, PDR15, SPG3, PHM8, HVG1, SPI1, YER152C, FMP10, PUG1, LPD1, MIG2, YGL159W,
ARI1, YGR035C, NQM1, FMP48, CTT1, YGR127W, THI4, RTS3, YGR201C, ENO1, GND2, YOR1, DFP4, YSC84, YHI9, HXT1, TRR2, YHR140W, ENO2, ERG9, POR2, XBP1, SGA1, AIM19, FIS1,
YIL059C, VHR1, DAL4, GTT1, YIR042C, YJL163C, YJR096W, YJR149W, COS9, NNR2, SDH3, YKL107W, YKL091C, OSI1, YKL070W, FBA1, TOA2, SFK1, RAM2, LAC1, YKR005C, CCP1, YLL056C, ISA1, POM33,
XYL2, ICT1, CCC1, CIS1, PGA3, CUE4, YML083C, DAK1, VPS71, AAC1, YMR057C, YMR090W, LAF1, YMR114C, SHH3, LDO16, ICY1, YHM2, FAA4, SCS7, ADH2, BXI1, PDR16, NNR1, YNL195C,
YGP1, YNL018C, ARE2, GRE2, SHR5, COQ3, ADH1, SDH5, RRT8, RSB1, YOR062C, CAT5, BAG7, ATG40, PDR5, MCP1, HUT1, VMA11, GRE1, RRD2, YPL088W, YDC1, LCL1, DIG1, RMI1,
GLD1, YPR127W, BDH2, FUN14, RTG3, SFT2, MOH1, RRT1, LDB7, PDR3, UGA2, YRO2, IML2, TAD2, ECM19, GIP2

RNA-seq - wt vs TF mutant (indirect evidence; Weidberg 2018, PMID 29650645). Strain W303. Condition: W303 (pdr3DELTA + PSD1 overIndirect); YPR; early-log phase; 1% galactose (induction). Genes positively regulated (271):
MAK5, RPS6B, RPS9B, RPL21A, AAG1, ARO4, PHO89, SPB1, SRO9, GFD2, YCR022C, ELO2, PWP2, GIT1, SSB1, HO, RPL41A, INH1, NRP1, NOP14, TRM3, RPS16B, RPL13A, BSC1, NOP1,
ENA1, YDR053W, MAK21, RLI1, ARX1, INO2, ARO1, MKC7, TRM82, BFR2, UTP4, RPS18A, RPL27B, ITR1, SAM2, PAU10, SDD1, RPL12A, UTR2, ARG56, RPS24A, RPS8B, RPS26B, YER189W, YFL066C,
YFL064C, RPL2A, YFR057W, YGL260W, VEL1, ADH4, COX4, RPL9A, RPL1B, MET13, RPS2, PRP43, YGL118C, YGL088W, DBP3, HNM1, RPL7A, RPL24A, LEU1, MSB2, RPL26B, YGR045C, UTP22, NOP7, PPT1,
UTP8, RPL24B, TIF4631, ATF2, RPS0A, BIO2, YRF1-3, RPL8A, RPS20, RPL27A, ARG4, YHR020W, YHR033W, SSF1, ANS1, SPL2, SPS100, UTP9, RPL16A, RPS24B, EFM4, GAT4, RPS22A, RPL39, RPL17B,
FAR1, INO1, UTP10, MEF2, URB2, ATP2, RPS5, RPS4A, MCD4, SDH1, LHS1, URB1, RPL14A, MIC60, YKR032W, YKR041W, RPS21A, SRP40, PTR2, YLL066C, RPL8B, RRT7, DRS1, YLR012C, RPS0B,
RFU1, DIP2, RPS31, UTP13, YEF3, JIP3, RPS22B, ELO3, SWC7, RPS29A, ATP10, DUS3, RPL31B, UTP21, RPL6B, YLR462W, YML133C, PHO84, UTP14, RPM2, RPS1B, IMD4, RPS18B, MIN4, ERB1,
ASC1, ECM16, GUA1, RRP5, RPL20A, NIP1, YMR321C, YRF1-6, RPS19B, RPL18B, FOL1, RPA49, RPS3, AAH1, KRE33, DBP2, RPS7B, RPL16B, GCD10, COX5A, BIO5, BIO3, YNR066C, COS10, ZPS1,
PPM2, ARG8, RPL18A, ARG1, RPS15, YOL013W-A, YOR008C-A, RPL3, CYT1, RKI1, RPS7A, LEU9, FYV12, NOC2, RPS10A, NOP58, SPS4, SFG1, RPA190, RPS12, GDH1, YOR376W, YOR387C, YRF1-7, KEL3,
FUM1, NEW1, RPL7B, RTT10, CDC60, RPL33A, RPL5, NAN1, NOG1, RPS6A, ATP4, YPL068C, RGL1, NOP4, RRP12, RPA135, ATP20, RPL43A, YPR096C, RPL11A, RRG8, ASN1, MMS1, RPC82, OPT2,
COX1, AI2, AI4, COB, SCEI, COX2, FUN30, YBL112C, ATP1, SEF1, TOD6, COR1, FUI1, URA7, PET9, ACH1, FMT1, UTP20, GAL1, FUR4, RPS11B, MIS1, ARG3, ZAP1, MTR4,
YBR200W-A, YBR298C-A, TYC1, YDR194W-A, YEL076C, YGR121W-A, YGR146C-A, YHR022C-A, YHR086W-A, YJL136W-A, YLL066W-B, YML100W-A, YMR230W-A, YMR242W-A, YMR272W-B, YNL067W-B, MIP6, YAR035C-A, YBR072C-A, YJL047C-A, YBL100W-C

RNA-seq analysis - WT vs TF Deletion (indirect evidence; Weidberg 2018, PMID 29650645). Strain W303. Condition: Grown in rich medium supplemented with 2% each of glycerol and lactate (YPAGL). For the analysis: Cells grown in glycerol + lactate at 30 °C in 100 ml YPAGL starting from OD600 = 0.01 after subculture in YPAGL; harvest at OD 600 = 0.5. Transcription factor gene deletion. Genes negatively regulated (94):
RIF1, VAC17, KCC4, HCM1, CYK3, NSE4, MCD1, MSH6, HPR1, PRP42, GIC2, DOT1, GIN4, VHR2, RNR1, SWI4, SMC1, SPB4, HXK1, CLB6, CBF2, MYO1, NCP1, GIC1, SPO16,
RTT107, MNL1, SUC2, BNR1, AXL2, SIM1, IRR1, PHO90, SWE1, SAP185, CBF1, JHD2, LOS1, HSL1, PRY2, NUP133, PXL1, RAD5, STU2, ALT1, TIS11, PUT1, EST1, MCM5, YSH1,
SPH1, FKS1, SMC6, ZDS2, NUP188, OGG1, YOX1, PDS5, CTF18, SPC24, SPT21, CLN1, SCW10, PCL1, TOF1, BNI4, CNM67, GCR2, MPF1, POL1, TOP2, TCB2, PMS1, TOS7, ESC8,
CSI2, CEX1, ELG1, SLP1, GEP3, RRG7, NDD1, FIT2, FRE5, CLN2, SVS1, FRK1, FHL1, CLB5, POL12, DSF2, ECM33, SMC3, FDH2

RNA-seq analysis - WT vs TF Deletion (indirect evidence; Weidberg 2018, PMID 29650645). Strain W303. Condition: Grown overnight in YPD at 30°C to saturation, then diluted in fresh YPD  and grown until they reached logarithmic phase, with Psd1 overexpression for 4h. Transcription factor gene deletion. Genes negatively regulated (94):
RIF1, VAC17, KCC4, HCM1, CYK3, NSE4, MCD1, MSH6, HPR1, PRP42, GIC2, DOT1, GIN4, VHR2, RNR1, SWI4, SMC1, SPB4, HXK1, CLB6, CBF2, MYO1, NCP1, GIC1, SPO16,
RTT107, MNL1, SUC2, BNR1, AXL2, SIM1, IRR1, PHO90, SWE1, SAP185, CBF1, JHD2, LOS1, HSL1, PRY2, NUP133, PXL1, RAD5, STU2, ALT1, TIS11, PUT1, EST1, MCM5, YSH1,
SPH1, FKS1, SMC6, ZDS2, NUP188, OGG1, YOX1, PDS5, CTF18, SPC24, SPT21, CLN1, SCW10, PCL1, TOF1, BNI4, CNM67, GCR2, MPF1, POL1, TOP2, TCB2, PMS1, TOS7, ESC8,
CSI2, CEX1, ELG1, SLP1, GEP3, RRG7, NDD1, FIT2, FRE5, CLN2, SVS1, FRK1, FHL1, CLB5, POL12, DSF2, ECM33, SMC3, FDH2

RNA-seq - wt vs TF mutant (indirect evidence; Nikolov 2022, PMID 35413952). Strain BY4741. Condition: YPD medium. Genes negatively regulated (64):
PHO5, EHT1, YCL021W-A, MPH2, YDL114W, ARP10, ALT2, YDR344C, SAM2, SPS1, FIT1, PAU10, TIR1, SER3, YFL040W, PAU11, ZRT1, IME4, TOS3, YHB1, PAU12, YHL037C, YHL005C, YHR054C, PHO12,
IMD2, YIL012W, PAU15, INO1, DAN1, PAU16, FAS1, SPO75, YLR111W, GAS2, FBP1, YMR122C, GTO3, YMR254C, YMR317W, HXT14, FRE4, HXT17, PAU20, HRP1, FYV12, YOR186W, SPR2, OSW1, MEK1,
SPO19, ECM23, SMK1, YPR064W, CUR1, PHO11, PAU9, LDB7, EDS1, TIP1, TYC1, SNR17B, YER078W-A, LSO1

RNA-seq - wt vs TF mutant (indirect evidence; Nikolov 2022, PMID 35413952). Strain BY4741. Condition: YPD medium. Genes positively regulated (127):
VID24, GFD2, FUS1, MRPL32, ADH7, MGT1, INH1, NDE2, GPM2, CPP3, CSN9, MTH1, MGP12, PHO92, SDH6, ARO10, PDR15, STL1, CYC7, TIM9, GLC3, GPP2, RGI1, YER121W, YER138W-A,
HSP12, AUA1, GSY1, IGD1, HXK1, YGL230C, MIG2, GPG1, MIG1, SCW11, STF2, CLD1, SOL4, AIM17, YHL012W, SAE3, HXT4, HXT1, HXT5, YHR140W, YIL163C, ASG1, COX5B, XBP1, YIL014C-A,
YIA6, IST3, NCA3, HAP4, COX17, EMP46, SYM1, GSY2, YLR297W, ACO1, TMA10, CIS1, CAR2, TSL1, RPM2, PRM6, HXT2, PGM2, REC114, MRPS8, ICY1, GAD1, HOR7, SNO4, YNL194C,
IBD2, YGP1, AQR1, PBI2, EGO4, AGA1, ZEO1, DDR2, LDS2, RSB1, ATG40, PDR5, DCS2, GAC1, YOR289W, YOR338W, PDE2, HSP33, HSP32, USV1, RNY1, ALD6, GPH1, SNR80, BDH2,
RRT1, FUI1, YBR013C, POA1, FIG1, HSP26, SDH9, YER053C-A, YHL009W-B, YHR050W-A, YJL113W, YJL114W, DPA10, YMR001C-A, CMC4, YOR316C-A, COA2, YPL119C-A, YPL060C-A, SNR47, SNR61, SNR68, SNR77, YGR161W-C, YGR174W-A,
COX26, RDT1
